Calcitonin gene-related peptide 1 (gene CALCA, UniProt P06881, HMDBP02095); also called Alpha-type CGRP, CGRP-I, Calcitonin gene-related peptide I

Organism: Homo sapiens
Location: Secreted
General function: Involved in hormone activity
Specific function: CGRP induces vasodilation. It dilates a variety of vessels including the coronary, cerebral and systemic vasculature. Its abundance in the CNS also points toward a neurotransmitter or neuromodulator role. It also elevates platelet cAMP
Domains: Calc_CGRP_IAPP (PF00214)

Associated metabolites
Cyclic AMP

Gene Ontology
Component: extracellular region
Function: hormone activity; receptor binding; binding; protein binding
Process: circulatory system process; vascular process in circulatory system; regulation of blood vessel size; system process; multicellular organismal process; vasodilation

References
PMID 16554811, PMID 3872459, PMID 2571128, PMID 6148938, PMID 2408883, PMID 6610687, PMID 3034287, PMID 6609312, PMID 3492492, PMID 1318039, PMID 1988044, PMID 2039456